Organism: Nocardioides sp. (strain ATCC BAA-499 / JS614)

Sub-pathway: UMP from uracil
Step 1 of 1: Uracil phosphoribosyltransferase, gene upp (Noca_0275), UniProt A1SDD5, EC 2.4.2.9
  UMP + diphosphate = 5-phospho-alpha-D-ribose 1-diphosphate + uracil [RHEA:13017]
  Cofactors: Mg(2+)
  Regulation: Allosterically activated by GTP.
  Evidence for the pathway: by sequence model

Pathway: UMP biosynthesis via salvage pathway (pyrimidine metabolism) in Nocardioides sp. (strain ATCC BAA-499 / JS614).
